DSC2 (desmocollin 2)
Signalling relations curated in SPIKE. Organism: Homo sapiens.

Upstream: HNF4A regulates (effect not stated) DSC2 by transcription regulation [Grigo 2008, PMID 18163890]